MNXR180773: glycerol-3-phosphate: acyl-coa acyltransferase (18:1(11Z))

Reaction: sn-glycerol 3-phosphate + (11Z)-octadecenoyl-CoA = CoA + 1-octadec-11-enoyl-sn-glycerol 3-phosphate
Not balanced or not checked.

The same reaction in each source database:
- ModelSEED rxn34960 (glycerol-3-phosphate: acyl-coa acyltransferase (18:1(11Z)); R_G3PAT181): Glycerol-3-phosphate + (11Z)-octadecenoyl-coa = CoA + 1-octadec-11-enoyl-sn-glycerol 3-phosphate
